5-phospho-alpha-D-ribose 1-diphosphate biosynthesis in Mesorhizobium japonicum (strain LMG 29417 / CECT 9101 / MAFF 303099) (Mesorhizobium loti (strain MAFF 303099))

Class: Metabolic intermediate biosynthesis

Sub-pathway: 5-phospho-alpha-D-ribose 1-diphosphate from D-ribose 5-phosphate (route I)
Step 1 of 1: Ribose-phosphate pyrophosphokinase, gene prs (mlr2685), UniProt Q98HW3, EC 2.7.6.1
  D-ribose 5-phosphate + ATP = 5-phospho-alpha-D-ribose 1-diphosphate + AMP + H(+) [RHEA:15609]
  Cofactors: Mg(2+)
  Location: Cytoplasm
  Function: Involved in the biosynthesis of the central metabolite phospho-alpha-D-ribosyl-1-pyrophosphate (PRPP) via the transfer of pyrophosphoryl group from ATP to 1-hydroxyl of ribose-5-phosphate (Rib-5-P).
  Evidence for the pathway: by sequence model
